Vacuolar-ATPase

Organism: Cryptosporidium parvum Iowa II
Source: Library of Apicomplexan Metabolic Pathways (LAMP)

Enzymes:
- Vacuolar ATP synthase 16kDa proteolipid subunit; EC Number: 3.6.3.14; Gene id: cgd1_520
- Vacuolar ATP synthase 16kDa proteolipid subunit; EC Number: 3.6.3.14; Gene id: cgd1_540
- Vacuolar ATP synthase subunit G1; EC Number: 3.6.3.14; Gene id: cgd2_250
- Vacuolar ATP synthase 54kDa proteolipid subunit; EC Number: 3.6.3.14; Gene id: cgd2_3960
- Vacuolar ATP synthase subunit I; EC Number: 3.6.3.14; Gene id: cgd4_1470
- Vacuolar ATP synthase subunit C; EC Number: 3.6.3.14; Gene id: cgd4_540
- Vacuolar ATP synthase AC39 subunit; EC Number: 3.6.3.14; Gene id: cgd5_3340
- Vacuolar ATP synthase subunit D; EC Number: 3.6.3.14; Gene id: cgd5_530
- Vacuolar ATP synthase subunit F; EC Number: 3.6.3.14; Gene id: cgd5_850
- Vacuolar ATP synthase catalytic subunit A; EC Number: 3.6.3.14; Gene id: cgd7_5000
- Vacuolar ATP synthase subunit B; EC Number: 3.6.3.14; Gene id: cgd8_1670
- Vacuolar ATP synthase subunit E; EC Number: 3.6.3.14; Gene id: cgd8_360
- Vacuolar ATP synthase 22kDa proteolipid subunit; EC Number: 3.6.3.14; Gene id: cgd8_4790

Vacuolar-H+-ATPase is an enzyme complex found in organelles such as lysosomes and endosomes and in plasma membranes of eukaryotes. These V-ATPases couple the energy generated from ATP hydrolysis to pump protons across the membranes. They can serve many functions such as Ca2+ uptake, pH homeostasis and coupled transport. They have two domains V0 and V1 like the mitochondrial ATP synthase complexes (F0 and F1 domains). The V0 domain has five subunits and V1 has eight subunits. Of these, the S1 subunit of V0 domain is missing in all apicomplexans. The subunit H of V1 domain present in Toxoplasma gondii is missing in Cryptosporidium genomes.
